Drug: Vasopressin (JP18/USP)
KEGG drug D00101
Also called: Pitressin (TN); Vasostrict (TN)

Properties:
- Formula: C46H65N15O12S2
- Exact mass: 1083.4379
- Mol weight: 1084.24

Efficacy:
- Antidiuretic, Antihypotensive, Arginine vasopressin receptor agonist

Targets:
- AVPR1
- AVPR2

Pathways of the targets:
- Calcium signaling pathway (hsa04020)
- Neuroactive ligand-receptor interaction (hsa04080)
- Vascular smooth muscle contraction (hsa04270)
- Vasopressin-regulated water reabsorption (hsa04962)

Networks:
- Hormone/cytokine signaling (nt06325)

Class:
- Cardiovascular agent
- DG01952  Vasopressin analog

Classification:
- Anatomical Therapeutic Chemical (ATC) classification > H SYSTEMIC HORMONAL PREPARATIONS, EXCL. SEX HORMONES AND INSULINS > H01 PITUITARY AND HYPOTHALAMIC HORMONES AND ANALOGUES > H01B POSTERIOR PITUITARY LOBE HORMONES > H01BA Vasopressin and analogues > H01BA01 Vasopressin (Argipressin)
- Therapeutic category of drugs in Japan > 2  Agents affecting individual organs > 24  Hormones > 241  Pituitary hormone preparations > 2414  Posterior pituitary hormones
- Drug groups > Cardiovascular agent > DG01952  Vasopressin analog > DG00496  Vasopressin
- Target-based classification of drugs > G Protein-coupled receptors > Rhodopsin family > Vasopressin > AVPR1
- Target-based classification of drugs > G Protein-coupled receptors > Rhodopsin family > Vasopressin > AVPR2
- Drugs listed in the Japanese Pharmacopoeia > Chemicals

Comment:
- Same as: C13662
- Therapeutic category: 2414
- ATC code: H01BA01
- Chemical structure group: DG00496
- Product (DG00496): D00101<JP/US>

Cross-references:
- CAS: 113-79-1
- PubChem: 7847169
- LigandBox: D00101
- NIKKAJI: J356.271I
